A KEGG ortholog group

Pathways:
MAPK signaling pathway - yeast (map04011)

Name of this ortholog: protein SPA2
KEGG ortholog K19846
Symbol: SPA2

Genes in model organisms:
Saccharomyces cerevisiae (budding yeast): SPA2

References:
Gehrung S and Snyder M. The SPA2 gene of Saccharomyces cerevisiae is important for pheromone-induced morphogenesis and efficient mating. J Cell Biol 111:1451-64 (1990) PMID:2211820
Shih JL et al. Cell polarity protein Spa2P associates with proteins involved in actin function in Saccharomyces cerevisiae. Mol Biol Cell 16:4595-608 (2005) PMID:16030260
